Regulon: Lysine regulon
Organism: Vibrio salmonicida LFI1238
Source: RegPrecise 3
Regulator type: RNA regulatory element
Size: 1 genes in 1 operons
Method: comparative genomics reconstruction; positions are relative to the first gene's start codon
Biological process: Lysine biosynthesis
Effector: Lysine
Regulator family: RF00168
Regulog: Lysine - Vibrionales

Regulated operons:
- lysW. Element: CTAAACGGGTAGAGG... at -269 (score 125). Genes: lysW (VSAL_I2144): Predicted lysine transporter, NhaC family.
